MNXR201305: reaction in the MetaNetX namespace

Reaction: (5Z,8Z,11Z,14Z,17Z)-eicosapentaenoyl-CoA (MNXM1105681) + O2 (MNXM735438) = (2E,5Z,8Z,11Z,14Z,17Z)-eicosahexaenoyl-CoA (MNXM1375784) + H2O2 (MNXM732620)
Mass and charge balanced.
Compounds:
- (5Z,8Z,11Z,14Z,17Z)-eicosapentaenoyl-CoA (MNXM1105681; chebi:73862), C41H60N7O17P3S, charge -4, SMILES CC/C=C\C/C=C\C/C=C\C/C=C\C/C=C\CCCC(=O)SCCNC(=O)CCNC(=O)[C@H](O)C(C)(C)COP(=O)([O-])OP(=O)([O-])OC[C@H]1O[C@@H](N2C=NC3=C2N=CN=C3N)[C@H](O)[C@@H]1OP(=O)([O-])[O-]
- O2 (MNXM735438; chebi:15379), O2, charge 0, SMILES O=O
- (2E,5Z,8Z,11Z,14Z,17Z)-eicosahexaenoyl-CoA (MNXM1375784; chebi:187901), C41H58N7O17P3S, charge -4, SMILES CC/C=C\C/C=C\C/C=C\C/C=C\C/C=C\C/C=C/C(=O)SCCNC(=O)CCNC(=O)[C@H](O)C(C)(C)COP(=O)([O-])OP(=O)([O-])OC[C@H]1O[C@@H](N2C=NC3=C2N=CN=C3N)[C@H](O)[C@@H]1OP(=O)([O-])[O-]
- H2O2 (MNXM732620; chebi:16240), H2O2, charge 0, SMILES [H]OO[H]

The same reaction in each source database:
- Rhea 69643: (5Z,8Z,11Z,14Z,17Z)-eicosapentaenoyl-CoA + O2 = (2E,5Z,8Z,11Z,14Z,17Z)-eicosahexaenoyl-CoA + H2O2
